hexabromocyclododecane
Oncorhynchus mykiss, Comparative Toxicogenomics Database, MeSH C089796

Hexabromocyclododecane results in increased activity of protein:
- CAT (PMID 15276329)

Hexabromocyclododecane results in decreased activity of protein:
- CYP1A (PMID 15276329)

Hexabromocyclododecane results in decreased expression of protein:
- CYP1A (PMID 15276329)
